Tyrosine metabolism in an organism that the file does not name
Subsystem of Published model iMA945, a genome-scale metabolic model of an organism that the file does not name. It holds 11 reactions.
The model file names no subsystems; reactions are grouped by the subsystem or pathway that their identifiers have in BiGG, VMH, KEGG or MetaCyc, so a group may be only a fragment of its pathway.

1. 4-Hydroxyphenylacetaldehyde:NAD+ oxidoreductase (R02695)
   4hoxpacd + h2o + nad => 4hphac + h + nadh  (cytoplasm)

2. 4-hydroxyphenylacetate,NADH:oxygen oxidoreductase (3-hydroxylating) (R02698)
   4hphac + h + nadh + o2 => 34dhpha + h2o + nad  (cytoplasm)

3. 3,4-Dihydroxyphenylacetate:oxygen 2,3-oxidoreductase (decyclizing) (R03303)
   34dhpha + o2 => 5cm2hms  (cytoplasm)

4. 5-carboxymethyl-2-hydroxymuconic-semialdehyde:NAD+ oxidoreductase (R04418)
   5cm2hms + h2o + nad => 5cm2hm + h + nadh  (cytoplasm)

5. 5-Carboxymethyl-2-hydroxymuconate (R04379)
   5cm2hm => 5c2oh3e  (cytoplasm)

6. 5-Oxopent-3-ene-1,2,5-tricarboxylate carboxy-lyase (R04380)
   5c2oh3e => 2hh24dd + co2  (cytoplasm)

7. 2-hydroxyhepta-2,4-diene-1,7-dioate isomerase (R04134)
   2hh24dd => 2oh3d  (cytoplasm)

8. 2-oxo-hept-3-ene-1,7-dioate hydratase (R04132)
   2oh3d + h2o => 24dhh2ed  (cytoplasm)

9. 2,4-dihydroxyhept-2-ene-1,7-dioic acid aldolase (R01647)
   24dhh2ed => pyr + sucsal  (cytoplasm)

10. 2,4-dihydroxyhept-2-enedioate hydro-lyase (R06897)
   2hh24dd + h2o => 24dhh2ed  (cytoplasm)

11. 4-Hydroxyphenylacetaldehyde:NADP+ oxidoreductase (R02697)
   4hoxpacd + h2o + nadp => 4hphac + h + nadph  (cytoplasm)